Target membrane
Organism: Homo sapiens
Source: UniProt keyword, keyword

Members (7):
- C5, C6, C7, C8A, C8B, C8G, C9